EC 5.4.99.63: ethylmalonyl-CoA mutase (BRENDA)
Reaction: (2R)-ethylmalonyl-CoA = (2S)-methylsuccinyl-CoA
Class: Isomerases > Intramolecular transferases > Transferring other groups
Synonyms: Ecm, ethylmalonyl coenzyme A mutase, ethylmalonyl-CoA mutase, meaA
BRENDA pathways: CO2 fixation in Crenarchaeota; ethylmalonyl-CoA pathway; methylaspartate cycle; propionate fermentation
KEGG pathways: Glyoxylate and dicarboxylate metabolism; Microbial metabolism in diverse environments; Propanoate metabolism; Valine, leucine and isoleucine degradation
MetaCyc pathways: (S)-lactate fermentation to propanoate, acetate and hydrogen; 3-hydroxypropanoate cycle; 3-hydroxypropanoate/4-hydroxybutanate cycle; anaerobic energy metabolism (invertebrates, mitochondrial); conversion of succinate to propanoate; crotonyl-CoA/ethylmalonyl-CoA/hydroxybutyryl-CoA cycle (engineered); ethylmalonyl-CoA pathway; methylaspartate cycle; propanoyl CoA degradation I; pyruvate fermentation to propanoate I

Protein in Cereibacter sphaeroides: ecm (Q3IZ90) [Erb 2008]
Natural substrates and products in Cereibacter sphaeroides: enzyme catalyzes the transformation of ethylmalonyl-CoA to methylsuccinyl-CoA in combination with ethylmalonyl-CoA racemase in a ethylmalonyl-CoA dependent acyl-CoA pathway for acetate assimilation [Erb 2008]
Substrates and products in Cereibacter sphaeroides: (2R)-ethylmalonyl-CoA -> (2S)-methylsuccinyl-CoA (purified recombinant Ecm is unable to form methylsuccinyl-CoA from ethylmalonyl-CoA when ethylmalonyl-CoA is produced by reductive carboxylation of crotonyl-CoA carboxylase/reductase. Addition of cell extract of the gene insertion mutant ecm::kan to the enzyme assay restores ethylmalonyl-CoA mutase activity due to presence of ethylmalonyl-CoA epimerase) [Erb 2008]; (R)-2-methylmalonyl-CoA -> succinyl-CoA (0.2% of the activity with (2R)-ethylmalonyl-CoA) [Erb 2008]
Cofactors in Cereibacter sphaeroides: vitamin B12 (Km value 0.002 mM) [Erb 2008]
KM in Cereibacter sphaeroides: 0.06 mM for (2R)-ethylmalonyl-CoA (pH 7.8, 30°C) [Erb 2008]
Specific activity in Cereibacter sphaeroides: 0.05 µmol/min/mg (pH 7.8, 30°C) [Erb 2008]
Variants in Cereibacter sphaeroides: gene insertion mutant is unable to use acetate or acetoacetate as the sole carbon source. Growth on propionate/HCO3-, which requires methylmalonate-CoA mutase, is not affected. Mutant cells do not display ethylmalonyl-CoA converting activity but convert methylmalonyl-CoA to succinyl-CoA [Erb 2008]
Subunits in Cereibacter sphaeroides: dimer (2 * 75000, SDS-PAGE, 2 * 74000, calculated) [Erb 2008]
Molecular weight in Cereibacter sphaeroides: 74000 Da (2 * 75000, SDS-PAGE, 2 * 74000, calculated) [Erb 2008]; 75000 Da (2 * 75000, SDS-PAGE, 2 * 74000, calculated) [Erb 2008]; 153000 Da (gel filtration) [Erb 2008]
pH optimum in Cereibacter sphaeroides: 6.5-8 (broad) [Erb 2008]
Crystal structure in Cereibacter sphaeroides: computational modeling using the methylmalonyl-CoA mutase substrate complex from P. freudenreichii subsp. shermanii, Protein Data Bank code 4REQ as template [Erb 2008]
Cloning in Cereibacter sphaeroides: expression in Escherichia coli [Erb 2008]
Purification in Cereibacter sphaeroides: recombinant enzyme. Purified recombinant Ecm is unable to form methylsuccinyl-CoA from ethylmalonyl-CoA when ethylmalonyl-CoA is produced by reductive carboxylation of crotonyl-CoA carboxylase/reductase. Addition of cell extract of the gene insertion mutant ecm::kan to the enzyme assay restores ethylmalonyl-CoA mutase activity [Erb 2008]
Names used in Cereibacter sphaeroides: Ecm [Erb 2008]

Protein in Methylorubrum extorquens: C7C6S9 (gene ecm) [Good 2015]
Natural substrates and products in Methylorubrum extorquens: (2R)-ethylmalonyl-CoA <=> (2S)-methylsuccinyl-CoA [Good 2015]
Substrates and products in Methylorubrum extorquens: (2R)-ethylmalonyl-CoA <=> (2S)-methylsuccinyl-CoA (a reversible enzyme) [Good 2015]
Cofactors in Methylorubrum extorquens: adenosylcobalamin (dependent on) [Good 2015]
Function in Methylorubrum extorquens: malfunction (overexpression of gene ecm removes control in the ethylmalonyl-CoA pathway) [Good 2015]; metabolism (the metabolism of one- and two-carbon compounds by the methylotrophic bacterium Methylobacterium extorquens AM1 involves high carbon flux through the ethylmalonyl-CoA pathway (EMC pathway), metabolic pathway for two carbon metabolism, overview. During growth on ethylamine, the EMC pathway operates as a linear pathway carrying the full assimilatory flux to produce glyoxylate, malate, and succinate, metabolite profiles. Assimilatory carbon enters the ethylmalonyl-CoA pathway directly as acetyl-CoA, bypassing pathways for formaldehyde oxidation/assimilation and the regulatory mechanisms controlling them) [Good 2015]; physiological function (the ethylmalonyl-CoA pathway, ethylmalonyl-CoA mutase is a metabolic control point to restrict the production of glyoxylate) [Good 2015]
Source tissue in Methylorubrum extorquens: culture condition:ethylamine-grown cell (wild-type Methylobacterium extorquens cells grown at steady state on a limiting concentration of succinate, are then switched to ethylamine as growth substrate, a condition where the cell must make a sudden switch from utilizing the tricarboxylic acid cycle to using the ethylmalonyl-CoA pathway for assimilation) [Good 2015]
Variants in Methylorubrum extorquens: up (growth on ethylamide induces the enzyme, the ethylmalonyl-CoA mutase activity increases to a level sufficient for the observed growth rate at 9 h, which correlates with an upregulation of RNA transcripts for ecm and a decrease in the levels of ethylmalonyl-CoA) [Good 2015]
Cloning in Methylorubrum extorquens: gene ecm, quantitative enzyme expression analysis, transcriptional profile of EMC pathway genes during the transition from growth on succinate to growth on ethylamine, overview. Recombinant expression in Escherichia coli [Good 2015]
Purification in Methylorubrum extorquens: recombinant enzyme from Escherichia coli [Good 2015]
Names used in Methylorubrum extorquens: Ecm [Good 2015]; ethylmalonyl coenzyme A mutase [Good 2015]; ethylmalonyl-CoA mutase [Good 2015]

Protein in Streptomyces venezuelae: studied in [Jung 2014]
Cofactors in Streptomyces venezuelae: vitamin B12 [Jung 2014]
Function in Streptomyces venezuelae: malfunction (intracellular ethylmalonyl-CoA concentration is increase by the deletion of the meaA gene encoding coenzyme B12-dependent ethylmalonyl-CoA mutase in combination with ethylmalonate supplementation) [Jung 2014]
Names used in Streptomyces venezuelae: ethylmalonyl-CoA mutase [Jung 2014]; meaA [Jung 2014]

Protein in Methylorubrum extorquens ATCC 14718 / DSM 1338 / JCM 2805 / NCIMB 9133 / AM1: C7C6S9 (gene ecm) [Good 2015]
Natural substrates and products in Methylorubrum extorquens ATCC 14718 / DSM 1338 / JCM 2805 / NCIMB 9133 / AM1: (2R)-ethylmalonyl-CoA <=> (2S)-methylsuccinyl-CoA [Good 2015]
Substrates and products in Methylorubrum extorquens ATCC 14718 / DSM 1338 / JCM 2805 / NCIMB 9133 / AM1: (2R)-ethylmalonyl-CoA <=> (2S)-methylsuccinyl-CoA (a reversible enzyme) [Good 2015]

References:
[Erb 2008] Erb, T.J.; Retey, J.; Fuchs, G.; Alber, B.E. Ethylmalonyl-CoA mutase from Rhodobacter sphaeroides defines a new subclade of coenzyme B12-dependent acyl-CoA mutases (2008), J. Biol. Chem., 283, 32283-32293.
[Jung 2014] Jung, W.S.; Kim, E.; Yoo, Y.J.; Ban, Y.H.; Kim, E.J.; Yoon, Y.J. Characterization and engineering of the ethylmalonyl-CoA pathway towards the improved heterologous production of polyketides in Streptomyces venezuelae (2014), Appl. Microbiol. Biotechnol., 98, 3701-3713.
[Good 2015] Good, N.M.; Martinez-Gomez, N.C.; Beck, D.A.; Lidstrom, M.E. Ethylmalonyl coenzyme A mutase operates as a metabolic control point in Methylobacterium extorquens AM1 (2015), J. Bacteriol., 197, 727-735.